# CNTN2
Organism: Gallus gallus
Protein name: Contactin-2

Ligands in cell-cell communication lists:
1. CNTN2 (Contactin-2): listed by ConnectomeDB2025; inferred from the human pair; PMID 12139915
2. NCAM1 (Neural cell adhesion molecule 1): listed by ConnectomeDB2025; inferred from the human pair; PMID 12139915, 8663515
3. NCAN: listed by ConnectomeDB2025; inferred from the human pair; PMID 8663515
4. NRCAM: listed by ConnectomeDB2025; PMID 1720120
5. PTPRZ1: listed by ConnectomeDB2025; inferred from the human pair; PMID 8663515
6. SEMA3A (Semaphorin-3A): listed by ConnectomeDB2025; inferred from the human pair; PMID 26633812
7. TNC (Tenascin): listed by ConnectomeDB2025; inferred from the human pair; PMID 8663515